NDUFA6 (NADH dehydrogenase (ubiquinone) 1 alpha subcomplex, 6, 14kDa)
Signalling relations curated in SPIKE. Organism: Homo sapiens.

- Member of: HP subcomplex (complex)
- Interacts with: PHLDA3 (Y2H) [PMID 17145710, 17353931]; ATP5MF (IP) [PMID 16169070]; BAG6 (IP) [PMID 16169070, 16713569]; TBPL1 (IP) [PMID 16169070]